EC 1.14.15.18: calcidiol 1-monooxygenase (BRENDA) (part 3 of 3)

Schroeder, O.; Turak, S.; Daniel, C.; Gaschott, T.; Stein, J. Upregulation of 25-hydroxyvitamin D3-1alpha-hydroxylase by butyrate in Caco-2 cells (2005), World J. Gastroenterol., 11, 7136-7141.
Organisms: Homo sapiens
Natural substrates and products: 25-hydroxyvitamin D + NADPH + O2 -> 1alpha,25-dihydroxyvitamin D + NADP+ + H2O (the enzyme is involved in the vitamin D signaling pathway in colonic epithelial cell differentiation by butyrate, mechanism, overview); both butyrate and 1alpha-25(OH)2D3 stimulate differentiation of Caco-2 cells, while 25(OH)2D3 has no impact on cell differentiation
Substrates and products: 25-hydroxyvitamin D + NADPH + O2 -> 1alpha,25-dihydroxyvitamin D + NADP+ + H2O
Cofactors: NADPH
Activators (+): butyrate transiently upregulates enzyme expression 2.3fold
Source tissue: Caco-2 cell (intestinal cell line, both butyrate and 1alpha-25(OH)2D3 stimulate differentiation of Caco-2 cells, while 25(OH)2D3 has no impact on cell differentiation)
Names used: 25-hydroxyvitamin D3-1alpha-hydroxylase

Wang, L.; Persons, K.S.; Jamieson, D.; Flanagan, J.N.; Hsu, H.H.; Holick, M.F.; Luo, Z.; Sakaki, T.; Urushino, N.; Faller, D.V.; Chen, T.C. Prostate 25-hydroxyvitamin D-1alpha-hydroxylase is up-regulated by suberoylanilide hydroxamic acid (SAHA), a histone deacetylase inhibitor (2008), Anticancer Res., 28, 2009-2013.
Organisms: Homo sapiens
Source tissue: PZ-HPV-7 cell (the enzyme is up-regulated by suberoylanilide hydroxamic acid, a histone deacetylase inhibitor)
Names used: 25-hydroxyvitamin D-1alpha-hydroxylase

Chen, T.C. 25-Hydroxyvitamin D-1 alpha-hydroxylase (CYP27B1) is a new class of tumor suppressor in the prostate (2008), Anticancer Res., 28, 2015-2017.
Organisms: Homo sapiens
Natural substrates and products: the 1alpha-OHase gene is a tumor suppressor gene responsible for the normal regulation of prostate cell growth
Source tissue: LNCaP cell (epidermal growth factor does not upregulate 1alpha-OHase promoter activity in the carcinogenic prostate cells. Dysregulation of 1alpha-OHase in cancer cells may lead to the aberrant growth of prostate cancer cells); PZ-HPV-7 cell (epidermal growth factor upregulates 1alpha-OHase promoter activity in the noncarcinogenic prostate cells)
Names used: 1alpha-OHase; 25-hydroxyvitamin D-1 alpha-hydroxylase; CYP27B1

Bajwa, A.; Forster, M.N.; Maiti, A.; Woolbright, B.L.; Beckman, M.J. Specific regulation of CYP27B1 and VDR in proximal versus distal renal cells (2008), Arch. Biochem. Biophys., 477, 33-42.
Organisms: Mus musculus
Source tissue: DKC-8 cell (renal distal tubular epithelial cell line. CYP27B1 gene expression is unchanged after treatement with parathyroid hormone or after high Ca2+ exposure); MPCT-G cell (renal proximal tubular epithelial cell line. CYP27B1 gene expression is elevated in response to parathyroid hormone. High Ca2+ exposure represses CYP27B1 gene expression in both dose and time-dependent fashion)
Names used: 25-hydroxyvitamin D-1alpha-hydroxylase; CYP27B1

Fischer, D.; Seifert, M.; Becker, S.; Ludders, D.; Cordes, T.; Reichrath, J.; Friedrich, M. 25-Hydroxyvitamin D3 1alpha-hydroxylase splice variants in breast cell lines MCF-7 and MCF-10 (2007), Cancer Genomics Proteomics, 4, 295-300.
Organisms: Homo sapiens
Source tissue: MCF-10A cell (expression of 1alpha-OHase is 1.25fold higher in MCF-7 compared to MCF-10A cells. In MCF-10A cells, at least 6 splice variants are detected. Alternative splicing of 1alpha-OHase can regulate the level of active enzyme); MCF-7 cell (expression of 1alpha-OHase is 1.25fold higher in MCF-7 compared to MCF-10A cells. MCF-7 cells show no or marginal expression levels of splice variants)
Names used: 25-hydroxyvitamin D3 1alpha-hydroxylase

Urushino, N.; Nakabayashi, S.; Arai, M.A.; Kittaka, A.; Chen, T.C.; Yamamoto, K.; Hayashi, K.; Kato, S.; Ohta, M.; Kamakura, M.; Ikushiro, S.; Sakaki, T. Kinetic studies of 25-hydroxy-19-nor-vitamin D3 and 1alpha,25-dihydroxy-19-nor-vitamin D3 hydroxylation by CYP27B1 and CYP24A1 (2007), Drug Metab. Dispos., 35, 1482-1488.
Organisms: Mus musculus
Substrates and products: 1alpha,25(OH)2-19-nor-D3 is not converted to 1alpha,25(OH)2-19-nor-D3 by CYP27B1
Names used: CYP27B1

Wu, S.; Ren, S.; Nguyen, L.; Adams, J.S.; Hewison, M. Splice variants of the CYP27b1 gene and the regulation of 1,25-dihydroxyvitamin D3 production (2007), Endocrinology, 148, 3410-3418.
Organisms: Homo sapiens
Cloning: cloning of several novel intron 2-containing, noncoding splice variant mRNAs for CYP27b1 in 1,25(OH)2D3-producing HKC-8 human proximal tubule and THP-1 monocytic cells. Noncoding splice variants of CYP27b1 are functionally active and may play a significant role in the regulation of 1,25(OH)2D3 synthesis during normal physiology
Names used: CYP27B1; cytochrome P450 25-hydroxyvitamin D3-1alpha-hydroxylase

Hewison, M.; Burke, F.; Evans, K.N.; Lammas, D.A.; Sansom, D.M.; Liu, P.; Modlin, R.L.; Adams, J.S. Extra-renal 25-hydroxyvitamin D3-1alpha-hydroxylase in human health and disease (2007), J. Steroid Biochem. Mol. Biol., 103, 316-321.
Organisms: Homo sapiens
Source tissue: dendritic cell (monocyte-derived); gastrointestinal tract; macrophage (monocyte-derived); placenta; skin; vasculature
Names used: 25-hydroxyvitamin D3-1alpha-hydroxylase

Armbrecht, H.J.; Boltz, M.A.; Ritter, C.S.; Brown, A.J. Parathyroid hormone stimulation of the renal 25-hydroxyvitamin D-1alpha-hydroxylase-effect of age and free radicals (2007), J. Steroid Biochem. Mol. Biol., 103, 330-333.
Organisms: Sus scrofa
Localisation: mitochondrial membrane (the CYP1alpha protein is located on the inner mitochondrial membrane)
Source tissue: AOK-B50 cell (parathyroid hormone increases CYP1alpha mRNA and protein in a time-dependent manner. H2O2 inhibits parathyroid hormone-stimulated CYP1alpha protein levels and 1,25(OH)2D production in a dose dependent manner. The catalytic activity of the CYP1alpha protein may be reduced by free radical damage in CYP27B1 cells)
Names used: 25-hydroxyvitamin D-1alpha-hydroxylase; CYP1alpha; CYP27B1

Somjen, D.; Katzburg, S.; Stern, N.; Kohen, F.; Sharon, O.; Limor, R.; Jaccard, N.; Hendel, D.; Weisman, Y. 25 hydroxy-vitamin D(3)-1alpha hydroxylase expression and activity in cultured human osteoblasts and their modulation by parathyroid hormone, estrogenic compounds and dihydrotestosterone (2007), J. Steroid Biochem. Mol. Biol., 107, 238-244.
Organisms: Homo sapiens
Source tissue: osteoblast (1-OHase mRNA expression is highest in pre-menopausal women and is increased by all hormones tested. In post-menopausal osteoblasts all hormones except biochainin A and genistein increase 1-OHase mRNA expressions to less extent. In male-derived osteoblasts only dihydrotestosterone and carboxybiochainin A increase 1-OHase mRNA expression)
Names used: 1-OHase; 25 hydroxy-vitamin D3-1alpha hydroxylase

Yasutake, Y.; Fujii, Y.; Cheon, W.K.; Arisawa, A.; Tamura, T. Crystallization and preliminary X-ray diffraction studies of vitamin D3 hydroxylase, a novel cytochrome P450 isolated from Pseudonocardia autotrophica (2009), Acta Crystallogr. Sect. F, 65, 372-375.
Organisms: Pseudonocardia autotrophica
Natural substrates and products: 25-hydroxyvitamin D3 + NADPH + O2 -> 1alpha,25-dihydroxyvitamin D3 + NADP+ + H2O; cholecalciferol + NADPH + O2 -> 25-hydroxyvitamin D3 + NADP+ + H2O
Cofactors: cytochrome-P450
Subunits: x * 45400
Molecular weight: 45400 Da (x * 45400)
Cloning: His-tag, expressed in Rhodococcus erythropolis and Escherichia coli
Names used: vitamin D3 hydroxylase

McCarthy, K.; Laban, C.; Bustin, S.A.; Ogunkolade, W.; Khalaf, S.; Carpenter, R.; Jenkins, P.J. Expression of 25-hydroxyvitamin D-1-alpha-hydroxylase, and vitamin D receptor mRNA in normal and malignant breast tissue (2009), Anticancer Res., 29, 155-157.
Organisms: Homo sapiens
Source tissue: breast; breast cancer cell
Names used: 25-hydroxyvitamin D-1-alpha-hydroxylase

Fischer, D.; Thome, M.; Becker, S.; Cordes, T.; Diedrich, K.; Friedrich, M.; Thill, M. 25-Hydroxyvitamin D3 1alpha-hydroxylase splice variants in benign and malignant ovarian cell lines and tissue (2009), Anticancer Res., 29, 3627-3633.
Organisms: Homo sapiens
Expression: down-regulated (statistically significantly lower protein expression in malignant ovarian tissue)
Source tissue: ovary
Names used: 25-hydroxyvitamin D3 1alpha-hydroxylase

Fischer, D.; Becker, S.; Cordes, T.; Buecker, B.; Diedrich, K.; Friedrich, M.; Salehin, D.; Thill, M. Vitamin D-24-hydroxylase in benign and malignant breast tissue and cell lines (2009), Anticancer Res., 29, 3641-3645.
Organisms: Homo sapiens
Source tissue: kidney
Names used: 25-hydroxyvitamin D-1alpha-hydroxylase

Seifert, M.; Tilgen, W.; Reichrath, J. Expression of 25-hydroxyvitamin D-1alpha-hydroxylase (1alphaOHase, CYP27B1) splice variants in HaCaT keratinocytes and other skin cells: modulation by culture conditions and UV-B treatment in vitro (2009), Anticancer Res., 29, 3659-3667.
Organisms: Homo sapiens
Source tissue: HaCaT cell; keratinocyte cell line (HaCaT)
Names used: 25-hydroxyvitamin D-1alpha-hydroxylase

Cross, H.S.; Nittke, T.; Peterlik, M. Modulation of vitamin D synthesis and catabolism in colorectal mucosa: a new target for cancer prevention (2009), Anticancer Res., 29, 3705-3712.
Organisms: Homo sapiens
Cofactors: cytochrome-P450
Source tissue: kidney
Names used: 25-hydroxyvitamin D-1alpha-hydroxylase

Farooque, A.; Moss, C.; Zehnder, D.; Hewison, M.; Shaw, N.J. Expression of 25-hydroxyvitamin D3-1alpha-hydroxylase in subcutaneous fat necrosis (2009), Br. J. Dermatol., 160, 423-425.
Organisms: Homo sapiens
Function: malfunction (Hypercalcaemia in subcutaneous fat necrosis appears to be due to abundant levels of 25-hydroxyvitamin D3-1alpha-hydroxylase in immune infiltrates associated with tissue lesions)
Names used: 25-hydroxyvitamin D3-1alpha-hydroxylase

Zhong, Y.; Armbrecht, H.J.; Christakos, S. Calcitonin, a regulator of the 25-hydroxyvitamin D3 1alpha-hydroxylase gene (2009), J. Biol. Chem., 284, 11059-11069.
Organisms: Sus scrofa
Expression: up-regulated (calcitonin induces 25-hydroxyvitamin D3 1alpha-hydroxylase protein levels in AOK-B50 cells transfected with a mouse 25-hydroxyvitamin D3 1alpha-hydroxylase promoter construct (transcription factor C/EBPbeta is involved))
Source tissue: AOK-B50 cell
Names used: 25-hydroxyvitamin D3 1alpha-hydroxylase

Novakovic, B.; Sibson, M.; Ng, H.K.; Manuelpillai, U.; Rakyan, V.; Down, T.; Beck, S.; Fournier, T.; Evain-Brion, D.; Dimitriadis, E.; Craig, J.M.; Morley, R.; Saffery, R. Placenta-specific methylation of the vitamin D 24-hydroxylase gene: implications for feedback autoregulation of active vitamin D levels at the fetomaternal interface (2009), J. Biol. Chem., 284, 14838-14848.
Organisms: Homo sapiens
Source tissue: placenta
Names used: 1alpha-hydroxylase

Lauter, K.; Arnold, A. Analysis of CYP27B1, encoding 25-hydroxyvitamin D-1alpha-hydroxylase, as a candidate tumor suppressor gene in primary and severe secondary/tertiary hyperparathyroidism (2009), J. Bone Miner. Res., 24, 102-104.
Organisms: Homo sapiens
Cofactors: cytochrome-P450
Localisation: mitochondrion
Source tissue: kidney; parathyroid gland
Names used: 25-hydroxyvitamin D-1alpha-hydroxylase

St-Arnaud, R.; Arabian, A.; Yu, V.W.; Akhouayri, O.; Knutson, J.C.; Strugnell, S.A. 1alpha,24(S)(OH)2D2 normalizes bone morphology and serum parathyroid hormone without hypercalcemia in 25-hydroxyvitamin D-1-hydroxylase (CYP27B1)-deficient mice, an animal model of vitamin D deficiency with secondary hyperparathyroidism (2008), J. Endocrinol. Invest., 31, 711-717.
Organisms: Mus musculus
Names used: 25-hydroxyvitamin D-1alpha-hydroxylase

Bevelander, G.S.; Pinto, E.S.; Canario, A.V.; Spanings, T.; Flik, G. CYP27A1 expression in gilthead sea bream (Sparus auratus, L.): effects of calcitriol and parathyroid hormone-related protein (2008), J. Endocrinol., 196, 625-635.
Organisms: Sparus aurata
Protein: cyp27A (B0BCH8)
Expression: down-regulated (kidney: 25-hydroxycholecalciferol induces a significant downregulation 3 days after injection); up-regulated (kidney: calcitriol and 25-hydroxycholecalciferol induce a significant upregulation 6 days after injection); up-regulated (kidney: parathyroid hormone-related protein induces significant upregulation 6 h after injection)
Localisation: mitochondrion
Source tissue: kidney; liver
Names used: 25-hydroxyvitamin D3 1alpha-hydroxylase

Li, J.; Byrne, M.E.; Chang, E.; Jiang, Y.; Donkin, S.S.; Buhman, K.K.; Burgess, J.R.; Teegarden, D. 1alpha,25-Dihydroxyvitamin D hydroxylase in adipocytes (2008), J. Steroid Biochem. Mol. Biol., 112, 122-126.
Organisms: Rattus norvegicus
Source tissue: adipocyte
Names used: 1alpha,25-dihydroxyvitamin D hydroxylase

Ohnishi, M.; Nakatani, T.; Lanske, B.; Razzaque, M.S. Reversal of mineral ion homeostasis and soft-tissue calcification of klotho knockout mice by deletion of vitamin D 1alpha-hydroxylase (2009), Kidney Int., 75, 1166-1172.
Organisms: Mus musculus
Expression: up-regulated (in Klotho knockout mice)
Source tissue: kidney
Names used: vitamin D 1alpha-hydroxylase

Yasutake, Y.; Fujii, Y.; Nishioka, T.; Cheon, W.K.; Arisawa, A.; Tamura, T. Structural evidence for enhancement of sequential vitamin D3 hydroxylation activities by directed evolution of cytochrome P450 vitamin D3 hydroxylase (2010), J. Biol. Chem., 285, 31193-31201.
Organisms: Pseudonocardia autotrophica
Natural substrates and products: Vdh, a cytochrome P450 enzyme, is responsible for the biocatalytic conversion of vitamin D3, catalyzing the two-step hydroxylation of VD3, i.e. the conversion of VD3 to 25-hydroxyvitamin D3 (25(OH)VD3) and then of 25(OH)VD3 to 1alpha,25(OH)2VD3, a hormonal form of VD3. Anti-parallel substrate binding modes enable sequential hydroxylation, structure-function analysis, overview
Variants: T70R/V156L/E216M/E384R (mutant Vdh-K1, 22fold more active in the hydroxylation of VD3 to 25(OH)VD3 than wild-type Vdh in in vivo bioconversion using Escherichia coli cells. backbone and side chain conformations at the active-site pocket are identical among the substrate-free, VD3-bound, and 25(OH)VD3-bound forms of Vdh-K1, and no induced-fit mechanisms are observed, although VD3 is asymmetric)
Subunits: Vdh structure analysis, overview
Crystal structure: purified recombinant wild-type Vdh and mutant Vdh-K1 in complex with substrates VD3 and 25(OH)VD3, 20 mg/ml wild-type protein in 20 mM Tris-HCl, pH 7.5, supplemented with 0-0.2% PMbetaCD for VD3 complex or 0-0.2% gammaCD for 25(OH)VD3 complex, 20 mg/ml mutant protein in 20 mM Tris-HCl, pH 7.5, supplemented with 20 mM NaCl, sitting-drop method, 20°C. Vdh-WT crystals are grown using reservoir solution containing 0.1 M BisTris, pH 7.5, 50 mM CaCl2, 40-120 mM NaCl or KCl, and 32-40% PEG 400 or PEG 550 monomethyl ether or 20% PEG 1000, Vdh-K1 is crystallized using reservoir solution containing 0.1 M calcium acetate and 10-14% PEG 3350, X-ray diffraction structure determination and analysis at 1.75-3.05 A resolution
Cloning: expression of wild-type Vdh and mutant Vdh-K1 in Escherichia coli
Purification: recombinant wild-type Vdh and mutant Vdh-K1 from Escherichia coli
Names used: 25(OH)VD3 1alpha-hydroxylase; VD3 25-hydroxylase; VDH; vitamin D3 hydroxylase

Dhawan, P.; Christakos, S. Novel regulation of 25-hydroxyvitamin D3 24-hydroxylase (24(OH)ase) transcription by glucocorticoids: cooperative effects of the glucocorticoid receptor, C/EBP beta, and the vitamin D receptor in 24(OH)ase transcription (2010), J. Cell. Biochem., 110, 1314-1323.
Organisms: Homo sapiens
Source tissue: kidney (RT-PCR expression and immunohistochemic analysis, low CYP27B1 expression in the atrophic kidney, predominantly expressed in proximal tubules); renal cell carcinoma cell (RT-PCR and immunohistochemic expression analysis)
Names used: 25-hydroxyvitamin D3 1alpha-hydroxylase; CYP27B1

Tang, E.K.; Voo, K.J.; Nguyen, M.N.; Tuckey, R.C. Metabolism of substrates incorporated into phospholipid vesicles by mouse 25-hydroxyvitamin D3 1alpha-hydroxylase (CYP27B1) (2010), J. Steroid Biochem. Mol. Biol., 119, 171-179.
Organisms: Mus musculus
Natural substrates and products: 25-hydroxyvitamin D2 + NADPH + H+ + O2 -> 1,25-dihydroxyvitamin D2 + NADP+ + H2O; 25-hydroxyvitamin D3 + NADPH + H+ + O2 -> 1,25-dihydroxyvitamin D3 + NADP+ + H2O
Substrates and products: (24R),25-dihydroxyvitamin D3 + NADPH + O2 -> 1alpha,24,25-trihydroxyvitamin D3 + NADP+ + H2O; 20-hydroxyvitamin D3 + NADPH + O2 -> 1alpha,20-dihydroxyvitamin D3 + NADP+ + H2O; 25-hydroxyvitamin D3 and 25-hydroxyvitamin D2 in vesicles undergo 1alpha-hydroxylation with similar kinetics. CYP27B1 also catalyzes 1alpha-hydroxylation of vesicle-associated 24R,25-dihydroxyvitamin D3 and 20-hydroxyvitamin D3, and 25-hydroxylation of 1alpha-hydroxyvitamin D3 and 1alpha-hydroxyvitamin D2, but with much lower efficiency than for 25(OH)D3, reactions in reconstituted phospholipid vesicles with the substrates associating to the membrane, effect of vesicle phospholipid composition on metabolism of 25(OH)D3 by CYP27B1, overview
Cofactors: NADPH
Activators (+): adrenodoxin (mouse and bovine adrenodoxin display similar abilities to support CYP27B1 activity)
Inhibitors (-): 25-hydroxyvitamin D2 (CYP27B1 shows inhibition when substrate concentrations in the membrane are greater than 4 times Km, more pronounced with 25-hydroxyvitamin D3 than with 25-hydroxyvitamin D2); 25-hydroxyvitamin D3 (CYP27B1 shows inhibition when substrate concentrations in the membrane are greater than 4 times Km, more pronounced with 25-hydroxyvitamin D3 than with 25-hydroxyvitamin D2)
KM: Michaelis-Menten kinetics, and by a kinetic model with substrate binding at two inhibitory sites, overview; 4.6 mM for 25-hydroxyvitamin D2 (pH 7.4, 37°C, Michaelis-Menten kinetic parameters); 4.8 mM for 25-hydroxyvitamin D2 (pH 7.4, 37°C, parameters using a kinetic model with substrate binding at two inhibitory sites); 5.9 mM for 25-hydroxyvitamin D3 (pH 7.4, 37°C, Michaelis-Menten kinetic parameters); 9.7 mM for 25-hydroxyvitamin D3 (pH 7.4, 37°C, parameters using a kinetic model with substrate binding at two inhibitory sites); 26 mM for (24R),25-dihydroxyvitamin D3 (pH 7.4, 37°C, Michaelis-Menten kinetic parameters); 49 mM for 20-hydroxyvitamin D3 (pH 7.4, 37°C, parameters using a kinetic model with substrate binding at two inhibitory sites)
kcat: 0.14 s-1 for 20-hydroxyvitamin D3 (pH 7.4, 37°C, parameters using a kinetic model with substrate binding at two inhibitory sites); 0.68 s-1 for 25-hydroxyvitamin D3 (pH 7.4, 37°C, Michaelis-Menten kinetic parameters); 0.8 s-1 for 25-hydroxyvitamin D2 (pH 7.4, 37°C, Michaelis-Menten kinetic parameters); 0.82 s-1 for 25-hydroxyvitamin D2 (pH 7.4, 37°C, parameters using a kinetic model with substrate binding at two inhibitory sites); 0.9 s-1 for (24R),25-dihydroxyvitamin D3 (pH 7.4, 37°C, Michaelis-Menten kinetic parameters); 0.92 s-1 for 25-hydroxyvitamin D3 (pH 7.4, 37°C, parameters using a kinetic model with substrate binding at two inhibitory sites)
kcat/KM: 0.003 mM-1 s-1 for 20-hydroxyvitamin D3 (pH 7.4, 37°C, parameters using a kinetic model with substrate binding at two inhibitory sites); 0.035 mM-1 s-1 for (24R),25-dihydroxyvitamin D3 (pH 7.4, 37°C, Michaelis-Menten kinetic parameters); 0.094 mM-1 s-1 for 25-hydroxyvitamin D3 (pH 7.4, 37°C, parameters using a kinetic model with substrate binding at two inhibitory sites); 0.115 mM-1 s-1 for 25-hydroxyvitamin D3 (pH 7.4, 37°C, Michaelis-Menten kinetic parameters); 0.17 mM-1 s-1 for 25-hydroxyvitamin D2 (pH 7.4, 37°C, Michaelis-Menten kinetic parameters); 0.171 mM-1 s-1 for 25-hydroxyvitamin D2 (pH 7.4, 37°C, parameters using a kinetic model with substrate binding at two inhibitory sites)
pH optimum: 7.4 (assay at)
Temperature optimum: 37 °C (assay at)
Stability: CYP27B1 is labile during purification despite the presence of 20% glycerol as a stabilizing agent
Storage: 4°C, prolonged standing of the enzyme, including overnight dialysis, causes marked loss of the holo-enzyme
Cloning: expression of His-tagged CYP27B1 in Escherichia coli strain JM109
Purification: recombinant His-tagged CYP27B1 from Escherichia coli strain JM109 by nickel affinity chromatoghraphy, followed by affinity chromatography on a bovine adrenodoxin-coupled resin with elution by 1.0% CHAPS
Names used: 25-hydroxyvitamin D3 1alpha-hydroxylase; CYP27B1

Lagishetty, V.; Chun, R.F.; Liu, N.Q.; Lisse, T.S.; Adams, J.S.; Hewison, M. 1alpha-hydroxylase and innate immune responses to 25-hydroxyvitamin D in colonic cell lines (2010), J. Steroid Biochem. Mol. Biol., 121, 228-233.
Organisms: Homo sapiens
Function: 25OHD action involves localized extrarenal conversion to 1,25-dihydroxyvitamin D via tissue-specific expression of the enzyme 25-hydroxyvitamin D-1alpha-hydroxylase. Expression of 1alpha-hydroxylase is intimately associated with toll-like receptor, TLR, recognition of pathogens in macrophages; physiological function (mechanisms for involvement of 1alpha-hydroxylase in antimicrobial responses within different barrier tissues, overview)
Expression: up-regulated (expression of 1alpha-hydroxylase is induced via toll-like receptor, TLR, recognition of pathogens in macrophages, but not in colonic cells, i.e. Caco-2 and BBe colonic cell lines. Colonic epithelial cells may require specific factors to initiate intracrine responses to vitamin D.)
Source tissue: Caco-2 BBe cell; Caco-2 cell; colon; macrophage (expression of 1alpha-hydroxylase is intimately associated with toll-like receptor, TLR, recognition of pathogens in macrophages); 25OHD action involves localized extrarenal conversion to 1,25-dihydroxyvitamin D via tissue-specific expression of the enzyme 25-hydroxyvitamin D-1alpha-hydroxylase
Cloning: quantitative PCR analysis of gene expression in different tissues/cells, overview
Names used: 1alpha-hydroxylase; 25-hydroxyvitamin D-1alpha-hydroxylase

Urbschat, A.; Paulus, P.; von Quernheim, Q.F.; Brueck, P.; Badenhoop, K.; Zeuzem, S.; Ramos-Lopez, E. Vitamin D hydroxylases CYP2R1, CYP27B1 and CYP24A1 in renal cell carcinoma (2013), Eur. J. Clin. Invest., 43, 1282-1290.
Organisms: Homo sapiens
Expression: up-regulated (genes CYP2R1 encoding vitamin D 25-hydroxylase, CYP27B1 encoding 25-hydroxyvitamin D-1 alpha hydroxylase and CYP24A1 encoding 1,25-dihydroxyvitamin D(3) 24-hydroxylase are upregulated in clear cell renal cell carcinomas compared with normal tissue. CYP24A1 displays a significantly higher expression in tumors than CYP27B1 and CYP2R1, whereas no differences in the expression of these genes are found in healthy renal tissue)
Application: medicine (genes CYP2R1 encoding vitamin D 25-hydroxylase, CYP27B1 encoding 25-hydroxyvitamin D-1 alpha hydroxylase and CYP24A1 encoding 1,25-dihydroxyvitamin D(3) 24-hydroxylase are upregulated in clear cell renal cell carcinomas compared with normal tissue. CYP24A1 displays a significantly higher expression in tumors than CYP27B1 and CYP2R1, whereas no differences in the expression of these genes are found in healthy renal tissue. Gene expression of CYP2R1, CYP27B1 and CYP24A does not differ between pathological classifications)

Ritter, C.S.; Haughey, B.H.; Armbrecht, H.J.; Brown, A.J. Distribution and regulation of the 25-hydroxyvitamin D3 1alpha-hydroxylase in human parathyroid glands (2012), J. Steroid Biochem. Mol. Biol., 130, 73-80.
Organisms: Homo sapiens
Expression: up-regulated (hyperplastic parathyroid glands from patients with chronic kidney failure normally display a heterogeneous cellularity. 25-hydroxyvitamin D3 1alpha-hydroxylase is expressed at much higher levels in oxyphil cells than in chief cells in these patients. The calcimimetic cinacalcet increases the expression of the enzyme in human parathyroid cultures)
Source tissue: kidney; parathyroid gland
Application: medicine (hyperplastic parathyroid glands from patients with chronic kidney failure normally display a heterogeneous cellularity. 25-hydroxyvitamin D3 1alpha-hydroxylase is expressed at much higher levels in oxyphil cells than in chief cells in these patients. The calcimimetic cinacalcet increases the expression of the enzyme in human parathyroid cultures. The enzyme in human parathyroid cultures is functionally active)
Names used: 1alphaOHase

Chun, R.F.; Blatter, E.; Elliott, S.; Fitz-Gibbon, S.; Rieger, S.; Sagasti, A.; Adams, J.S.; Hewison, M. Cloning of a functional 25-hydroxyvitamin D-1alpha-hydroxylase in zebrafish (Danio rerio) (2014), Cell Biochem. Funct., 32, 675-682.
Organisms: Danio rerio
Protein: cyp27b1 (A0A097HUX0)
Natural substrates and products: 25-hydroxyvitamin D3 + H+ + O2 -> 25-hydroxyvitamin D3 + H2O
Inhibitors (-): itraconzole
Source tissue: heart; kidney; larva; spleen
Cloning: expressed in human kidney proximal tubular epithelial cell line HKC-8
Names used: 25-hydroxyvitamin D-1alpha-hydroxylase; CYP27B1